Caption: Overview of the raffinose synthesis pathway and of its relationship with the sucrose and starch synthesis pathways. This figure shows that glucose 6-phosphate (Glc6P) can be used either for the synthesis of starch in chloroplasts or for the synthesis of sucrose or myo-inositol and raffinose in the cytosol. After TOR inactivation, or mutations in the TORC1 components RAPTOR and LST8, an accumulation of starch and sucrose was observed together with a decrease in the synthesis of raffinose in stress conditions. This suggests TOR inactivation triggers a redirection of C fluxes toward starch and sucrose for, respectively, storage and export. Pgm, phosphoglucomutase; StSynt, starch synthase; AGPase, ADPglucose pyrophosphorylase; UGPase, UDPglucose pyrophosphorylase; SucSynt, sucrose synthase; MIPS, myo-inositol 3-phosphate synthase; Ins(3P), myo-inositol (3 phosphate); InsPase, inositol monophosphate phosphatase; PtdIns, phosphatidylinositol; UDPGlcA, UDP-glucuronic acid; Gol(Synt), galactinol (synthase); Raf(Synt), raffinose (synthase).
Paper: Sugar metabolism and the plant target of rapamycin kinase: a sweet operaTOR?. Thomas Dobrenel, et al. Front Plant Sci. 2013;4:93. PMC3640205, FIGURE 2
Pathway figure: Overview of the raffinose synthesis pathway and of its relationship with the sucrose and starch synthesis pathways
